Drug: Ceronapril (USAN/INN)
KEGG drug D03440

[Properties]
Formula: C21H33N2O6P
Exact mass: 440.2076
Mol weight: 440.47

[Efficacy]
Antihypertensive, Angiotensin-converting enzyme inhibitor

[Targets]
ACE (CD143)

[Pathways of the targets]
Renin-angiotensin system (hsa04614)

[Interactions]
Drug interaction

[Class]
Cardiovascular agent
DG01925  Renin-angiotensin system inhibitor
DG01501  Angiotensin-converting enzyme inhibitor
DG03231  Antihypertensive
DG01501  Angiotensin-converting enzyme inhibitor

[Classification]
Drug groups > Cardiovascular agent > DG01925  Renin-angiotensin system inhibitor > DG01501  Angiotensin-converting enzyme inhibitor
Drug groups > Cardiovascular agent > DG03231  Antihypertensive > DG01501  Angiotensin-converting enzyme inhibitor
Target-based classification of drugs > Peptidases and inhibitors > Metallo peptidases > Family M2 > ACE (CD143)

[Cross-references]
CAS: 111223-26-8
PubChem: 17397580
ChEBI: 177391
LigandBox: D03440
NIKKAJI: J304.212J
